quinalphos
Homo sapiens, Comparative Toxicogenomics Database, MeSH C009145

Quinalphos results in decreased activity of protein:
- ACHE (PMID 33844597)
- BCHE (PMID 24052565)

Quinalphos results in increased activity of protein:
- ESR1, ESR2 (PMID 15064155)

Quinalphos metabolite results in decreased activity of protein:
- ACHE (PMID 33844597)

Quinalphos metabolite affects the activity of protein:
- TP53 (PMID 35435491)

Interactions in context:
- Dihydrotestosterone inhibits the reaction [quinalphos results in increased activity of AR protein] (PMID 15064155)
- pralidoxime inhibits the reaction [quinalphos results in decreased activity of BCHE protein] (PMID 24052565)
- quinalphos binds to and results in increased activity of NR1I2 protein (PMID 21115097)

Effects on cell and tissue processes:
- Buthionine Sulfoximine promotes the reaction [quinalphos results in increased positive regulation of cell death], in Hep G2 Cells (PMID 20654549)
- quinalphos results in increased positive regulation of cell death, in Hep G2 Cells (PMID 20654549)
